# Bracteatin 6-O-glucoside
KEGG compound C16410
Also called: Bracteatin 6-O-beta-D-glucoside

Properties:
  Formula: C21H20O12
  Exact mass: 464.0955
  Mol weight: 464.37

Reactions:
  2',3,4,4',6'-Peptahydroxychalcone 4'-O-glucoside + Oxygen <=> Bracteatin 6-O-glucoside + H2O (R08009, EC 1.21.3.6)

Pathways:
  Flavonoid biosynthesis (map00941)
  Biosynthesis of secondary metabolites (map01110)

Classification:
  Lipids > PK  Polyketides > PK12 Flavonoids > PK1213 Aurone flavonoids
  Phytochemical compounds > Flavonoids > Flavonoids > Aurones

Cross-references:
  PubChem: 47205708
  ChEBI: 66907
  LIPIDMAPS: LMPK12130043
  J-GLOBAL: J2.802.585H
